An enzyme

## Reaction
* (19E)-geissoschizine + O2 + [reduced NADPH-hemoprotein reductase] = akuammicine + formate + H2O + [oxidized NADPH-hemoprotein reductase] (overall reaction)
* (1a) (19E)-geissoschizine + O2 + [reduced NADPH-hemoprotein reductase] = 3,17-didehydrostemmadenine + 2 H2O + [oxidized NADPH-hemoprotein reductase]
* (1b) 3,17-didehydrostemmadenine = 17-dehydropreakuammicine (spontaneous)
* (1c) 17-dehydropreakuammicine + H2O = 17-dehydropreakuammicine hydrate (spontaneous)
* (1d) 17-dehydropreakuammicine hydrate = akuammicine + formate (spontaneous)

## Reactions in KEGG
* (19E)-Geissoschizine + Oxygen + [Reduced NADPH---hemoprotein reductase] <=> Akuammicine + Formate + [Oxidized NADPH---hemoprotein reductase] + H2O (R13381)
* (19E)-Geissoschizine + Oxygen + [Reduced NADPH---hemoprotein reductase] + H+ <=> 3,17-Didehydrostemmadenine + [Oxidized NADPH---hemoprotein reductase] + 2 H2O (R13342)
* 3,17-Didehydrostemmadenine <=> 17-Dehydropreakuammicine + H+ (R13329)
* 17-Dehydropreakuammicine + H2O <=> 17-Dehydropreakuammicine hydrate (R13382)
* 17-Dehydropreakuammicine hydrate <=> Akuammicine + Formate (R13331)

## Substrates
* (19E)-geissoschizine; O2; [reduced NADPH-hemoprotein reductase]; 3,17-didehydrostemmadenine; 17-dehydropreakuammicine; H2O; 17-dehydropreakuammicine hydrate

## Products
* akuammicine; formate; H2O; [oxidized NADPH-hemoprotein reductase]; 3,17-didehydrostemmadenine; 17-dehydropreakuammicine; 17-dehydropreakuammicine hydrate

## Pathways
* Indole alkaloid biosynthesis (map00901)
* Metabolic pathways (map01100)
* Biosynthesis of secondary metabolites (map01110)

This enzyme is (19E)-geissoschizine oxidase.
EC 1.14.19.80
Class: Oxidoreductases > Acting on paired donors, with incorporation or reduction of molecular oxygen > With oxidation of a pair of donors resulting in the reduction of O2 to two molecules of water
Systematic name: (19E)-geissoschizine,[reduced NADPH-hemoprotein reductase]:oxygen oxidoreductase (akuammicine-forming)
Also called: GO (gene name); CYP71D1V1 (gene name)

## Comment
* A cytochrome P-450 (heme-thiolate) enzyme characterized from the plant Catharanthus roseus (Madagascar periwinkle), that participates in the biosynthesis of a number of monoterpene alkaloids, as well as the bisindole alkaloids vinblastine and vincristine. The enzyme generates a nine-carbon ring that contains a nitrogen atom. The direct product of the enzyme, 3,17-didehydrostemmadenine, is unstable, and in the absence of other enzymes becomes akuammicine non-enzymically. However, in the presence of two dehydrogenases it is converted to stemmadenine via 17-dehydrostemmadenine.

## Orthologs
* (19E)-geissoschizine oxidase (GO, K27780)

## History
* EC 1.14.19.80 created 2024

## References
* Tatsis EC et al. A three enzyme system to generate the Strychnos alkaloid scaffold from a central biosynthetic intermediate. Nat Commun 8:316 (2017) PMID:28827772
* Qu Y et al. Solution of the multistep pathway for assembly of corynanthean, strychnos, iboga, and aspidosperma monoterpenoid indole alkaloids from 19E-geissoschizine. Proc Natl Acad Sci U S A 115:3180-3185 (2018) PMID:29511102
* Salim V et al. Advances in Metabolic Engineering of Plant Monoterpene Indole Alkaloids. Biology (Basel) 12:1056 (2023) PMID:37626942
